PA5471 regulon
Pseudomonas aeruginosa PAO1, Abasy Atlas

Regulator gene: hypothetical protein

Activated targets (3):
- mexX (PA2019), periplasmic multidrug efflux lipoprotein: strong evidence
- algD (PA3540), GDP-mannose 6-dehydrogenase AlgD: strong evidence
- mexY (PA2018), multidrug efflux protein: strong evidence

Repressed targets (1):
- mexZ (PA2020), transcriptional regulator: strong evidence
